DCXR (Homo sapiens): relations recorded in Recon X
Pathway Commons derived these pairs by rule from the database's reactions. Any PMIDs belong to those reactions, and may not test the pair.

DCXR controls consumption of L-xylulose [PMID 4392213, 6821187, 8722620, 11882650, 15103634, 22042873]; xylitol [PMID 6821187, 11882650].
DCXR controls production of L-xylulose [PMID 6821187, 11882650]; xylitol [PMID 4392213, 6821187, 8722620, 11882650, 15103634, 22042873 and 1 more].